# TPP regulon

Organism: Rhodobacterales bacterium HTCC2654
Source: RegPrecise 3
Regulator type: RNA regulatory element
Size: 7 genes in 2 operons
Method: comparative genomics reconstruction; positions are relative to the first gene's start codon

Regulated operons:
Operon ykoF-thiX2-thiZ2-thiY2
  Element: CACATAACCAGGGGT... at -100 (score 68.1)
  ykoF (RB2654_21928): Additional substrate-binding component of thiamin-regulated ECF transporter for HydroxyMethylPyrimidine
  thiX2 (RB2654_21933): Hydroxymethylpyrimidine ABC transporter, transmembrane component
  thiZ2 (RB2654_21938): Hydroxymethylpyrimidine ABC transporter, ATPase component
  thiY2 (RB2654_21943): Hydroxymethylpyrimidine ABC transporter, substrate-binding component
Operon thiB-thiP-thiQ
  Element: CTGCCTCACCTCGGG... at -143 (score 58.8)
  thiB (RB2654_14515): Thiamin ABC transporter, substrate-binding component
  thiP (RB2654_14510): Thiamin ABC transporter, transmembrane component
  thiQ (RB2654_14505): Thiamin ABC transporter, ATPase component / Thiamine transport ATP-binding protein thiQ

Biological process: Thiamine biosynthesis
Effector: Thiamine pyrophosphate
Regulator family: RF00059
Regulog: TPP - Rhodobacterales
